# yjaB, GNAT-family putative N-acetyltransferase; acetyl coenzyme A-binding protein (Escherichia coli K-12)

Lipid-related gene in the LIPID MAPS Proteome Database (LMP007564). Gene ID 948514. UniProt P09163.

Synonyms: ECK4004; JW3972
Summary: A yjaB insertion mutant is viable . [More information is available at EcoCyc: EG11207].
Domains: Acyl-CoA N-acyltransferase; GNAT domain